Toluene degradation, anaerobic, toluene => benzoyl-CoA
KEGG module M00418
Class: Pathway modules > Xenobiotics biodegradation > Aromatics degradation

Reaction steps
1. Toluene => Benzylsuccinate. Toluene + Fumarate <=> Benzylsuccinate (R05598, EC 4.1.99.11); catalysed by benzylsuccinate synthase alpha subunit (bssA, K07540).
2. Benzylsuccinate => Benzylsuccinyl-CoA. Benzylsuccinate + Succinyl-CoA <=> Benzylsuccinyl-CoA + Succinate (R05588, EC 2.8.3.15); catalysed by benzylsuccinate CoA-transferase BbsE subunit (bbsE, K07543), benzylsuccinate CoA-transferase BbsF subunit (bbsF, K07544).
3. Benzylsuccinyl-CoA => E-Phenylitaconyl-CoA. Benzylsuccinyl-CoA + 2 Electron-transferring flavoprotein <=> E-Phenylitaconyl-CoA + 2 Reduced electron-transferring flavoprotein (R05584, EC 1.3.8.3); catalysed by (R)-benzylsuccinyl-CoA dehydrogenase (bbsG, K07545).
4. E-Phenylitaconyl-CoA => (2S)-[(R)-Hydroxy(phenyl)methyl]succinyl-CoA. E-Phenylitaconyl-CoA + H2O <=> (2S)-[(R)-Hydroxy(phenyl)methyl]succinyl-CoA (R05599, EC 4.2.1.180, 4.2.1.-); catalysed by (E)-benzylidenesuccinyl-CoA hydratase (bbsH, K07546).
5. (2S)-[(R)-Hydroxy(phenyl)methyl]succinyl-CoA => (S)-2-Benzoylsuccinyl-CoA. (2S)-[(R)-Hydroxy(phenyl)methyl]succinyl-CoA + NAD+ <=> (S)-2-Benzoylsuccinyl-CoA + NADH + H+ (R05575, EC 1.1.1.429); catalysed by (2S)-[(R)-hydroxy(phenyl)methyl]-succinyl-CoA dehydrogenase BbsC subunit (bbsC, K07547), (2S)-[(R)-hydroxy(phenyl)methyl]-succinyl-CoA dehydrogenase BbsD subunit (bbsD, K07548).
6. (S)-2-Benzoylsuccinyl-CoA => Benzoyl-CoA. (S)-2-Benzoylsuccinyl-CoA + CoA <=> Benzoyl-CoA + Succinyl-CoA (R05587, EC 2.3.1.310, 2.3.1.-); catalysed by benzoylsuccinyl-CoA thiolase BbsA subunit (bbsA, K07549), benzoylsuccinyl-CoA thiolase BbsB subunit (bbsB, K07550).

Required orthologs, block by block
1. complex of benzylsuccinate synthase alpha subunit (bssA, K07540) + benzylsuccinate synthase beta subunit (bssB, K29040) + benzylsuccinate synthase gamma subunit (bssC, K29041)
2. complex of benzylsuccinate CoA-transferase BbsE subunit (bbsE, K07543) + benzylsuccinate CoA-transferase BbsF subunit (bbsF, K07544)
3. (R)-benzylsuccinyl-CoA dehydrogenase (bbsG, K07545)
4. (E)-benzylidenesuccinyl-CoA hydratase (bbsH, K07546)
5. complex of (2S)-[(R)-hydroxy(phenyl)methyl]-succinyl-CoA dehydrogenase BbsC subunit (bbsC, K07547) + (2S)-[(R)-hydroxy(phenyl)methyl]-succinyl-CoA dehydrogenase BbsD subunit (bbsD, K07548)
6. complex of benzoylsuccinyl-CoA thiolase BbsA subunit (bbsA, K07549) + benzoylsuccinyl-CoA thiolase BbsB subunit (bbsB, K07550)

Logical definition
(K07540+K29040+K29041) (K07543+K07544) K07545 K07546 (K07547+K07548) (K07549+K07550)

Organisms with the complete set
* 6 genomes: Bacteria 6
* Including Aromatoleum aromaticum, Aromatoleum petrolei, Azoarcus sp. CIB, Azoarcus sp. DN11, Thauera chlorobenzoica, Thauera aromatica

Pathways
* Toluene degradation (map00623)
* Metabolic pathways (map01100)
* Microbial metabolism in diverse environments (map01120)
* Degradation of aromatic compounds (map01220)

Reaction modules
* RM015  Methyl to carboxyl conversion on aromatic ring, anaerobic
